Caption: The cuticle collagen biogenesis pathway in C. elegans. Steps within the endoplasmic reticulum (ER) (blue) include, proline hydroxylation by DPY-18, disulphide bond formation by PDI, and proline isomerisation, by proline isomerases (PPIases). Export from the ER requires a functional COPII-pathway (sec-23). All cuticle collagens are predicted to be N-terminally processed by the subtilisin-like protease BLI-4, whereas a subset of collagens are C-terminally processed by the BMP-like protease DPY-31. The final step in collagen maturation involves tyrosine cross-link formation and is catalysed by peroxidase enzymes including BLI-3 and MLT-7. (For interpretation of the references to colour in this figure legend, the reader is referred to the web version of this article.)
Paper: Enzymology of the nematode cuticle: A potential drug target?. Antony P. Page, et al. Int J Parasitol Drugs Drug Resist. 2014 Aug;4(2):133-141. PMC4095051, F1B
Pathway figure: The cuticle collagen biogenesis pathway in C
